# ZNF438
Organism: Homo sapiens
Identifier: Q7Z4V0
Protein name: Zinc finger protein 438

Regulation collected from pathway and interaction resources:
1. AR (Androgen receptor) regulates transcription of ZNF438 [HTRIdb; PMID 20610535]
2. FOXP3 (Forkhead box protein P3) regulates transcription of ZNF438 [HTRIdb; PMID 20554955]

Intercellular roles and location: intracellular